Organism: Coxiella burnetii (strain CbuK_Q154) (Coxiella burnetii (strain Q154))

Sub-pathway: protein N(6)-(lipoyl)lysine from octanoyl-[acyl-carrier-protein]
Step 1 of 2: Octanoyltransferase, gene lipB (CbuK_1126), UniProt B6J7S2, EC 2.3.1.181
  octanoyl-[ACP] + L-lysyl-[protein] = N(6)-octanoyl-L-lysyl-[protein] + holo-[ACP] + H(+) [RHEA:17665]
  Location: Cytoplasm
  Evidence for the pathway: by sequence model
Step 2 of 2: Lipoyl synthase, gene lipA (CbuK_1127), UniProt B6J7S3, EC 2.8.1.8
  [[Fe-S] cluster scaffold protein carrying a second [4Fe-4S](2+) cluster] + N(6)-octanoyl-L-lysyl-[protein] + 2 oxidized [2Fe-2S]-[ferredoxin] + 2 S-adenosyl-L-methionine + 4 H(+) = [[Fe-S] cluster scaffold protein] + N(6)-[(R)-dihydrolipoyl]-L-lysyl-[protein] + 4 Fe(3+) + 2 hydrogen sulfide + 2 5'-deoxyadenosine + 2 L-methionine + 2 reduced [2Fe-2S]-[ferredoxin] [RHEA:16585]
  Cofactors: [4Fe-4S] cluster
  Location: Cytoplasm
  Function: Catalyzes the radical-mediated insertion of two sulfur atoms into the C-6 and C-8 positions of the octanoyl moiety bound to the lipoyl domains of lipoate-dependent enzymes, thereby converting the octanoylated domains into lipoylated derivatives.
  Evidence for the pathway: by sequence model

Pathway: protein lipoylation via endogenous pathway (protein modification) in Coxiella burnetii (strain CbuK_Q154) (Coxiella burnetii (strain Q154)).
